Curated chemical-gene interactions, Comparative Toxicogenomics Database
Organism: Danio rerio

Interactions in context:
- [Ciprofloxacin co-treated with the compound co-treated with Norfloxacin co-treated with Enrofloxacin co-treated with Chlortetracycline co-treated with Doxycycline] results in increased activity of ACHE protein (PMID 28496033)
- [Ciprofloxacin co-treated with the compound co-treated with Norfloxacin co-treated with Enrofloxacin co-treated with Chlortetracycline co-treated with Doxycycline] results in increased expression of AHRRA mRNA (PMID 28496033)
- [Ciprofloxacin co-treated with the compound co-treated with Norfloxacin co-treated with Enrofloxacin co-treated with Chlortetracycline co-treated with Doxycycline] affects the expression of CKMA mRNA (PMID 28496033)
- [Ciprofloxacin co-treated with the compound co-treated with Norfloxacin co-treated with Enrofloxacin co-treated with Chlortetracycline co-treated with Doxycycline] results in decreased expression of CYP3A65 mRNA (PMID 28496033)

Effects on cell and tissue processes:
- [Ciprofloxacin co-treated with the compound co-treated with Norfloxacin co-treated with Enrofloxacin co-treated with Chlortetracycline co-treated with Doxycycline] results in increased creatine kinase activity, in Muscles (PMID 28496033)
- [Ciprofloxacin co-treated with the compound co-treated with Norfloxacin co-treated with Enrofloxacin co-treated with Chlortetracycline co-treated with Doxycycline] affects creatinine metabolic process, in Muscles (PMID 28496033)
- [Ciprofloxacin co-treated with the compound co-treated with Norfloxacin co-treated with Enrofloxacin co-treated with Chlortetracycline co-treated with Doxycycline] results in decreased determination of adult lifespan (PMID 28496033)
- [Ciprofloxacin co-treated with the compound co-treated with Norfloxacin co-treated with Enrofloxacin co-treated with Chlortetracycline co-treated with Doxycycline] affects developmental process, in Embryo, Nonmammalian, Yolk Sac (PMID 28496033)
- [Ciprofloxacin co-treated with the compound co-treated with Norfloxacin co-treated with Enrofloxacin co-treated with Chlortetracycline co-treated with Doxycycline] affects developmental process, in Embryo, Nonmammalian, Pericardium (PMID 28496033)
- [Ciprofloxacin co-treated with the compound co-treated with Norfloxacin co-treated with Enrofloxacin co-treated with Chlortetracycline co-treated with Doxycycline] affects developmental process, in Embryo, Nonmammalian, Hair Cells, Auditory, Inner (PMID 28496033)
- [Ciprofloxacin co-treated with the compound co-treated with Norfloxacin co-treated with Enrofloxacin co-treated with Chlortetracycline co-treated with Doxycycline] results in increased endoplasmic reticulum disassembly, in Liver, Hepatocytes, Endoplasmic Reticulum, Rough (PMID 28496033)
- [Ciprofloxacin co-treated with the compound co-treated with Norfloxacin co-treated with Enrofloxacin co-treated with Chlortetracycline co-treated with Doxycycline] results in decreased hatching (PMID 28496033)
- [Ciprofloxacin co-treated with the compound co-treated with Norfloxacin co-treated with Enrofloxacin co-treated with Chlortetracycline co-treated with Doxycycline] results in increased lipid catabolic process, in Liver (PMID 28496033)
- [Ciprofloxacin co-treated with the compound co-treated with Norfloxacin co-treated with Enrofloxacin co-treated with Chlortetracycline co-treated with Doxycycline] results in increased lipid droplet formation, in Liver, Hepatocytes (PMID 28496033)
- [Ciprofloxacin co-treated with the compound co-treated with Norfloxacin co-treated with Enrofloxacin co-treated with Chlortetracycline co-treated with Doxycycline] results in increased lysosome organization, in Liver, Hepatocytes (PMID 28496033)
- [Ciprofloxacin co-treated with the compound co-treated with Norfloxacin co-treated with Enrofloxacin co-treated with Chlortetracycline co-treated with Doxycycline] results in decreased mitochondrion organization, in Muscle, Skeletal (PMID 28496033)
- [Ciprofloxacin co-treated with the compound co-treated with Norfloxacin co-treated with Enrofloxacin co-treated with Chlortetracycline co-treated with Doxycycline] results in decreased mitochondrion organization, in Liver, Hepatocytes (PMID 28496033)
- [Ciprofloxacin co-treated with the compound co-treated with Norfloxacin co-treated with Enrofloxacin co-treated with Chlortetracycline co-treated with Doxycycline] results in decreased sarcomere organization, in Muscle, Skeletal (PMID 28496033)
- [Ciprofloxacin co-treated with the compound co-treated with Norfloxacin co-treated with Enrofloxacin co-treated with Chlortetracycline co-treated with Doxycycline] results in decreased sperm motility, in Spermatozoa (PMID 28496033)

Compound: Ofloxacin (MeSH D015242)
